MNXR163745: flavanone,[reduced NADPH---hemoprotein reductase]:oxygen oxidoreductase (flavone-forming)

Reaction: flavone (MNXM727067) + [Oxidized NADPH---hemoprotein reductase] (MNXM729103) + 2 H2O (WATER) = [Reduced NADPH---hemoprotein reductase] (MNXM728239) + (2S)-flavanone (MNXM730001) + O2 (MNXM735438)
Not balanced or not checked.
Compounds:
- flavone (MNXM727067; chebi:42491), C15H10O2, charge 0, SMILES O=C1C=C(C2=CC=CC=C2)OC2=C1C=CC=C2
- [Oxidized NADPH---hemoprotein reductase] (MNXM729103; keggC:C03161)
- H2O (WATER; mnx:WATER), H2O, charge 0, SMILES [H]O[H]
- [Reduced NADPH---hemoprotein reductase] (MNXM728239; keggC:C03024)
- (2S)-flavanone (MNXM730001; chebi:15606), C15H12O2, charge 0, SMILES O=C1C[C@@H](C2=CC=CC=C2)OC2=C1C=CC=C2
- O2 (MNXM735438; chebi:15379), O2, charge 0, SMILES O=O
EC numbers: 1.14.19.76 (flavone synthase II)

The same reaction in each source database:
- KEGG R12276 (flavanone,[reduced NADPH---hemoprotein reductase]:oxygen oxidoreductase (flavone-forming)): Flavanone + [Reduced NADPH---hemoprotein reductase] + Oxygen <=> Flavone + [Oxidized NADPH---hemoprotein reductase] + 2 H2O
